Curated chemical-gene interactions, Comparative Toxicogenomics Database (part 2 of 3)
Organism: Mus musculus

- the compound inhibits the reaction [ESR2 protein promotes the reaction [Estradiol results in increased expression of LPL mRNA]] (PMID 17974624)
- [Hirudins binds to and results in decreased activity of F2 protein] which results in increased chemical synthesis of the compound (PMID 22207716)
- [N3-cyclopropyl-7-((4-(1-methylethyl)phenyl)methyl)-7H-pyrrolo(3, 2-f)quinazoline-1,3-diamine binds to and results in decreased activity of F2R protein] which results in increased chemical synthesis of the compound (PMID 22207716)
- [Estradiol co-treated with the compound] results in increased expression of FKBP5 mRNA (PMID 19693291)
- [estradiol 3-benzoate co-treated with the compound] results in increased abundance of FOS protein (PMID 22577852)
- [Estradiol co-treated with the compound] results in increased expression of FOS mRNA (PMID 18556351)
- [Estradiol co-treated with the compound] results in decreased expression of FOXP3 mRNA (PMID 19693291)
- NOG protein inhibits the reaction [Octreotide inhibits the reaction [FSHB protein results in increased abundance of the compound]] (PMID 23137853)
- NOG protein inhibits the reaction [pasireotide inhibits the reaction [FSHB protein results in increased abundance of the compound]] (PMID 23137853)
- [Estradiol co-treated with the compound co-treated with Corn Oil] results in increased expression of FST mRNA (PMID 32186404)
- 1,4-bis(2-(3,5-dichloropyridyloxy))benzene inhibits the reaction [[the compound co-treated with Estradiol] results in increased expression of G6PC1 mRNA] (PMID 21768169)
- [the compound co-treated with Estradiol] results in increased expression of G6PC1 mRNA (PMID 21768169)
- the compound inhibits the reaction [VPS54 mutant form results in increased expression of GAP43 mRNA] (PMID 19693665)
- [the compound results in increased activity of PGR protein] which results in increased expression of GATA2 mRNA (PMID 15845616)
- Mifepristone inhibits the reaction [the compound results in decreased expression of GATA4 mRNA] (PMID 27264040, 31566189)
- [Estradiol co-treated with the compound] promotes the reaction [Cuprizone results in increased expression of GFAP mRNA] (PMID 19031445)
- [Estradiol co-treated with the compound] results in increased expression of GLI1 mRNA (PMID 22958837)
- [Estradiol co-treated with the compound] inhibits the reaction [Triptorelin Pamoate affects the expression of GNRHR mRNA] (PMID 17185802)
- [Estradiol co-treated with the compound] results in decreased expression of GNRHR mRNA (PMID 17185802)
- the compound promotes the reaction [Triptorelin Pamoate affects the expression of GNRHR mRNA] (PMID 17185802)
- [Estradiol co-treated with the compound] results in decreased expression of GPRC5C mRNA (PMID 19693291)
- [Estradiol co-treated with the compound] results in increased expression of GPX3 mRNA (PMID 18556351, 19693291)
- the compound inhibits the reaction [Estradiol results in increased phosphorylation of GSK3B protein] (PMID 15845746)
- [Estradiol co-treated with the compound] results in decreased expression of GSN mRNA (PMID 18556351)
- [Estradiol co-treated with the compound] results in increased expression of HAND2 protein (PMID 25210133)
- [the compound co-treated with S-Adenosylmethionine] results in increased methylation of HAND2 promoter (PMID 30892605)
- S-Adenosylmethionine inhibits the reaction [the compound results in increased expression of HAND2 mRNA] (PMID 30892605)
- [Estradiol co-treated with the compound] results in increased expression of HBP1 mRNA (PMID 18556351)
- [Estradiol co-treated with the compound] results in decreased expression of HEPH mRNA (PMID 19693291)
- NCOA2 protein affects the reaction [the compound results in decreased expression of HMGA2 mRNA] (PMID 17556502)
- [Estradiol co-treated with the compound] results in increased expression of HMGCL mRNA (PMID 18556351)
- HMOX1 protein inhibits the reaction [POMC protein results in increased abundance of the compound] (PMID 19489000)
- [Estradiol co-treated with the compound co-treated with Corn Oil] results in increased expression of HOXA11 mRNA (PMID 32186404)
- [HSD3B2 protein results in increased metabolism of Pregnenolone] which results in increased abundance of the compound (PMID 21558439)
- gadolinium chloride inhibits the reaction [[the compound co-treated with Halothane] results in increased expression of ICAM1 mRNA] (PMID 22157104)
- Mifepristone inhibits the reaction [the compound promotes the reaction [Halothane results in increased expression of ICAM1 mRNA]] (PMID 21501669)
- [the compound co-treated with Halothane] results in increased expression of ICAM1 mRNA (PMID 22157104)
- the compound promotes the reaction [Halothane results in increased expression of ICAM1 mRNA] (PMID 21501669)
- U 0126 inhibits the reaction [[the compound co-treated with Halothane] results in increased expression of ICAM1 mRNA] (PMID 22157104)
- the compound inhibits the reaction [lipopolysaccharide, E. coli O26-B6 results in increased expression of IFNB1 mRNA] (PMID 22546503)
- the compound inhibits the reaction [Poly I-C results in increased expression of IFNB1 mRNA] (PMID 22546503)
- the compound inhibits the reaction [[IFNG protein co-treated with TNF protein] results in increased abundance of Nitric Oxide] (PMID 11063824)
- [Estradiol co-treated with the compound] promotes the reaction [Cuprizone results in increased expression of IGF1 mRNA] (PMID 19031445)
- Estradiol promotes the reaction [the compound results in increased expression of IGF1 mRNA] (PMID 8390853)
- IGF1 protein affects the susceptibility to [the compound co-treated with Estrogens] (PMID 18562952)
- IGF1 protein inhibits the reaction [[the compound co-treated with Estrogens] results in increased expression of IGFBP3 mRNA] (PMID 18562952)
- IGF1 protein inhibits the reaction [[the compound co-treated with Estrogens] results in increased expression of RBP1 mRNA] (PMID 18562952)
- IGF1 protein inhibits the reaction [[the compound co-treated with Estrogens] results in increased expression of TGFB1 mRNA] (PMID 18562952)
- IGF1 protein inhibits the reaction [[the compound co-treated with Estrogens] results in increased expression of TRP53 mRNA] (PMID 18562952)
- the compound promotes the reaction [Estradiol results in increased expression of IGF1 mRNA] (PMID 8390853)
- [the compound co-treated with Estrogens] results in increased expression of IGFBP3 mRNA (PMID 18562952)
- [Estradiol co-treated with the compound co-treated with Corn Oil] results in increased expression of IHH mRNA (PMID 32186404)
- [Estradiol co-treated with the compound] results in increased expression of IHH mRNA (PMID 22958837, 25210133)
- [Estradiol co-treated with the compound] results in increased expression of IKBKG mRNA (PMID 18556351)
- [Estradiol co-treated with the compound] results in decreased expression of IL12A mRNA (PMID 19693291)
- the compound inhibits the reaction [[Lipopolysaccharides co-treated with IL4 protein] results in increased expression of IL12B mRNA] (PMID 21977998)
- the compound inhibits the reaction [Lipopolysaccharides results in increased expression of IL12B mRNA] (PMID 21977998)
- Mifepristone inhibits the reaction [the compound promotes the reaction [Halothane results in increased expression of IL17A protein]] (PMID 21501669)
- the compound promotes the reaction [Budesonide inhibits the reaction [Ozone results in increased expression of IL17A protein]] (PMID 28279894)
- the compound promotes the reaction [Halothane results in increased expression of IL17A protein] (PMID 21501669)
- [Fulvestrant co-treated with Mifepristone] inhibits the reaction [[the compound co-treated with Estrogens] inhibits the reaction [Lipopolysaccharides results in increased expression of IL18 mRNA]] (PMID 17850464)
- [the compound co-treated with Estrogens] inhibits the reaction [Lipopolysaccharides results in increased expression of IL18 mRNA] (PMID 17850464)
- the compound inhibits the reaction [Lipopolysaccharides results in increased expression of IL18 mRNA] (PMID 17850464)
- Mifepristone inhibits the reaction [the compound promotes the reaction [Halothane results in increased expression of IL1B mRNA]] (PMID 21501669)
- the compound promotes the reaction [Halothane results in increased expression of IL1B mRNA] (PMID 21501669)
- [Estradiol co-treated with the compound] results in increased expression of IL1R2 mRNA (PMID 19693291)
- the compound inhibits the reaction [IL4 protein results in increased expression of MRC1 mRNA] (PMID 21977998)
- the compound inhibits the reaction [IL4 protein results in increased expression of RETNLA mRNA] (PMID 21977998)
- the compound inhibits the reaction [[Lipopolysaccharides co-treated with IL4 protein] results in increased expression of NOS2 mRNA] (PMID 21977998)
- the compound promotes the reaction [[IL4 protein co-treated with Lipopolysaccharides] results in increased expression of RETNLA mRNA] (PMID 21977998)
- Mifepristone inhibits the reaction [the compound promotes the reaction [Halothane results in increased expression of IL6 mRNA]] (PMID 21501669)
- MIR155 mRNA inhibits the reaction [the compound inhibits the reaction [lipopolysaccharide, E. coli O26-B6 results in increased expression of IL6 protein]] (PMID 22546503)
- the compound inhibits the reaction [lipopolysaccharide, E. coli O26-B6 results in increased expression of IL6 protein] (PMID 22546503)
- the compound promotes the reaction [Budesonide inhibits the reaction [Ozone results in increased expression of IL6 protein]] (PMID 28279894)
- the compound promotes the reaction [Halothane results in increased expression of IL6 mRNA] (PMID 21501669)
- 1,4-bis(2-(3,5-dichloropyridyloxy))benzene inhibits the reaction [[the compound co-treated with Estradiol] results in increased expression of INS1 protein] (PMID 21768169)
- [the compound co-treated with Estradiol] results in increased expression of INS1 protein (PMID 21768169)
- the compound inhibits the reaction [INS1 protein results in increased transport of Glucose] (PMID 18615583)
- [Estradiol co-treated with the compound] results in increased expression of IRX2 mRNA (PMID 18556351)
- [Estradiol co-treated with the compound] results in increased expression of JDP2 mRNA (PMID 18556351)
- [the compound results in increased activity of PGR protein] which results in increased expression of KLK5 mRNA (PMID 15845616)
- [the compound results in increased activity of PGR protein] which results in increased expression of KLK6 mRNA (PMID 15845616)
- NCOA2 protein affects the reaction [the compound results in decreased expression of KRT18 mRNA] (PMID 17556502)
- [Estradiol co-treated with the compound] results in increased expression of LAP3 mRNA (PMID 19693291)
- NCOA2 protein affects the reaction [the compound results in decreased expression of LDB2 mRNA] (PMID 17556502)
- LGALS1 protein affects the metabolism of the compound (PMID 17242467)
- LGALS3 protein affects the metabolism of the compound (PMID 17242467)
- [estradiol 3-benzoate co-treated with the compound] results in increased abundance of LHB protein (PMID 22577852)
- LHB protein results in increased abundance of the compound (PMID 21220312)
- LHB protein results in increased secretion of the compound (PMID 34627990)
- mono-(2-ethylhexyl)phthalate inhibits the reaction [LHB protein results in increased secretion of the compound] (PMID 34627990)
- Reactive Oxygen Species promotes the reaction [LHB protein results in increased abundance of the compound] (PMID 21220312)
- [Estradiol co-treated with the compound] results in increased expression of LIF mRNA (PMID 25210133)
- LIF protein affects the reaction [the compound inhibits the reaction [lipopolysaccharide, E coli O55-B5 results in increased abundance of Nitric Oxide]] (PMID 23409146)
- LIF protein affects the susceptibility to the compound (PMID 23409146)
- [NR5A1 protein co-treated with LIF protein co-treated with 8-Bromo Cyclic Adenosine Monophosphate co-treated with Tretinoin] results in increased abundance of the compound (PMID 21610156)
- [the compound co-treated with Estradiol] affects the expression of LIF (PMID 15639816)
- Estrogens inhibits the reaction [the compound results in increased expression of LPAR3 mRNA] (PMID 16815476)
- Mifepristone inhibits the reaction [the compound results in increased expression of LPAR3 mRNA] (PMID 16815476)
- the compound inhibits the reaction [Estradiol results in increased expression of LPL mRNA] (PMID 17974624)
- [Estradiol co-treated with the compound] results in increased expression of LSR mRNA (PMID 18556351)
- Mifepristone inhibits the reaction [the compound results in decreased expression of LY6E mRNA] (PMID 27264040, 31566189)
- [the compound co-treated with Halothane] results in increased phosphorylation of MAPK1 protein (PMID 22157104)
- U 0126 inhibits the reaction [[the compound co-treated with Halothane] results in increased phosphorylation of MAPK1 protein] (PMID 22157104)
- the compound inhibits the reaction [Ozone results in increased phosphorylation of MAPK14 protein] (PMID 28279894)
- [the compound co-treated with Halothane] results in increased phosphorylation of MAPK3 protein (PMID 22157104)
- U 0126 inhibits the reaction [[the compound co-treated with Halothane] results in increased phosphorylation of MAPK3 protein] (PMID 22157104)
- [the compound co-treated with Estradiol] inhibits the reaction [Cuprizone results in decreased expression of MBP mRNA] (PMID 19031445)
- [the compound co-treated with Estradiol] affects the localization of MCM2 protein (PMID 16966611)
- [the compound co-treated with Estradiol] results in decreased expression of MCM2 protein (PMID 16966611)
- Estradiol promotes the reaction [the compound affects the localization of MCM3 protein] (PMID 16966611)
- [the compound co-treated with Estradiol] results in decreased expression of MCM3 protein (PMID 16966611)
- [the compound co-treated with Estradiol] results in decreased expression of MCM4 protein (PMID 16966611)
- Estradiol inhibits the reaction [the compound affects the localization of MCM6 protein] (PMID 16966611)
- Estradiol inhibits the reaction [the compound affects the localization of MCM7 protein] (PMID 16966611)
- the compound promotes the reaction [lipopolysaccharide, E. coli O26-B6 results in increased expression of MIR146 mRNA] (PMID 22546503)
- MIR155 mRNA inhibits the reaction [the compound inhibits the reaction [Poly I-C results in increased expression of MIR155 mRNA]] (PMID 22546503)
- the compound inhibits the reaction [lipopolysaccharide, E. coli O26-B6 results in increased expression of MIR155 mRNA] (PMID 22546503)
- the compound inhibits the reaction [Poly I-C results in increased expression of MIR155 mRNA] (PMID 22546503)
- Lithium Chloride inhibits the reaction [the compound inhibits the reaction [Estradiol results in increased expression of MKI67 protein]] (PMID 15845746)
- the compound inhibits the reaction [Estradiol results in increased expression of MKI67 protein] (PMID 15845746)
- the compound inhibits the reaction [Estradiol results in increased expression of MMP13 mRNA] (PMID 19416213)
- Mifepristone inhibits the reaction [the compound results in decreased expression of MMP3 mRNA] (PMID 27264040)
- the compound inhibits the reaction [Estradiol results in increased expression of MMP3 mRNA] (PMID 19416213)
- the compound inhibits the reaction [Estradiol results in increased expression of MMP9 mRNA] (PMID 19416213)
- [Estradiol co-treated with the compound] results in increased expression of MOGAT1 mRNA (PMID 19693291)
- NCOA2 protein affects the reaction [the compound results in decreased expression of MPZL2 mRNA] (PMID 17556502)
- [Estrogens co-treated with the compound] results in increased expression of MSX2 mRNA (PMID 17546050)
- [5-(4-ethylbenzylidene)-2-thioxothiazolidin-4-one results in decreased activity of MYC protein] inhibits the reaction [the compound results in increased expression of RRM2 mRNA] (PMID 22403396)
- [Estradiol co-treated with the compound] results in increased expression of MYC mRNA (PMID 18556351)
- MYC protein promotes the reaction [the compound results in increased expression of RRM2 mRNA] (PMID 22403396)
- the compound promotes the reaction [Estradiol results in increased expression of MYC mRNA] (PMID 8390853)
- Mifepristone inhibits the reaction [the compound results in decreased expression of MYLK3 mRNA] (PMID 27264040, 31566189)
- [Estradiol co-treated with the compound] promotes the reaction [Estriol results in increased expression of NAMPT mRNA] (PMID 20004694)
- Estradiol inhibits the reaction [the compound results in increased expression of NCF2 mRNA] (PMID 16195479)
- NCOA2 protein affects the reaction [the compound results in decreased expression of POF1B mRNA] (PMID 17556502)
- NCOA2 protein affects the reaction [the compound results in decreased expression of RHPN2 mRNA] (PMID 17556502)
- NCOA2 protein affects the reaction [the compound results in decreased expression of S100G mRNA] (PMID 17556502)
- NCOA2 protein affects the reaction [the compound results in decreased expression of SLC44A3 mRNA] (PMID 17556502)
- NCOA2 protein affects the reaction [the compound results in decreased expression of SOX7 mRNA] (PMID 17556502)
- NCOA2 protein affects the reaction [the compound results in decreased expression of TJP3 mRNA] (PMID 17556502)
- NCOA2 protein affects the reaction [the compound results in decreased expression of TSPAN8 mRNA] (PMID 17556502)
- NCOA2 protein affects the reaction [the compound results in decreased expression of WNT7A mRNA] (PMID 17556502)
- NCOA2 protein affects the reaction [the compound results in increased expression of SLCO5A1 mRNA] (PMID 17556502)
- NCOA2 protein affects the reaction [the compound results in increased expression of TTR mRNA] (PMID 17556502)
- NCOA2 protein affects the reaction [the compound results in increased expression of TUBB2A mRNA] (PMID 17556502)
- NOS2 protein affects the susceptibility to the compound (PMID 15869954)
- the compound inhibits the reaction [Lipopolysaccharides results in increased expression of NOS2 mRNA] (PMID 21977998)
- the compound inhibits the reaction [Lipopolysaccharides results in increased expression of NOS2 protein] (PMID 11063824)
- [Estradiol co-treated with the compound] results in decreased expression of NOTCH1 mRNA (PMID 19693291)
- the compound inhibits the reaction [Estradiol results in increased expression of NPPC protein] (PMID 9435603)
- [[NR0B1 protein binds to STAR promoter] which results in decreased expression of STAR mRNA] which results in decreased abundance of the compound (PMID 18787026)
- NR0B1 protein inhibits the reaction [[Bucladesine results in increased expression of STAR protein] which results in increased abundance of the compound] (PMID 18787026)
- NR0B1 protein inhibits the reaction [[Tetradecanoylphorbol Acetate results in increased expression of STAR protein] which results in increased abundance of the compound] (PMID 18787026)
- Estradiol inhibits the reaction [the compound results in decreased activity of NR1I3 protein] (PMID 11075820)
- Estrone inhibits the reaction [the compound results in decreased activity of NR1I3 protein] (PMID 11075820)
- the compound binds to and results in increased activity of NR3C1 protein (PMID 17509631)
- the compound inhibits the reaction [Ozone results in decreased expression of NR3C1 protein] (PMID 28279894)
- NR4A1 protein mutant form inhibits the reaction [bisphenol A results in increased abundance of the compound] (PMID 12021184)
- NR4A1 protein promotes the reaction [bisphenol A diglycidyl ether affects the abundance of the compound] (PMID 18525235)
- NR4A1 protein promotes the reaction [bisphenol A results in increased abundance of the compound] (PMID 12021184)
- [NR5A1 protein co-treated with 20-hydroxycholesterol co-treated with Tretinoin co-treated with 8-Bromo Cyclic Adenosine Monophosphate] results in increased abundance of the compound (PMID 21610156)
- [NR5A1 protein co-treated with 8-Bromo Cyclic Adenosine Monophosphate] results in increased abundance of the compound (PMID 21610156)
- NR5A2 gene mutant form results in decreased abundance of the compound (PMID 17409375)
- NR5A2 protein results in increased abundance of the compound (PMID 18628394)
- [Estradiol co-treated with the compound] results in increased expression of OXT mRNA (PMID 12834440)
- the compound inhibits the reaction [Estradiol results in increased expression of P2RY14 mRNA] (PMID 18367319)
- 1,4-bis(2-(3,5-dichloropyridyloxy))benzene inhibits the reaction [[the compound co-treated with Estradiol] results in increased expression of PCK1 mRNA] (PMID 21768169)
- [the compound co-treated with Estradiol] results in increased expression of PCK1 mRNA (PMID 21768169)
- Estradiol promotes the reaction [the compound inhibits the reaction [perfluorooctanoic acid results in decreased expression of PCNA protein]] (PMID 22414604)
- Lithium Chloride inhibits the reaction [the compound inhibits the reaction [Estradiol results in increased expression of PCNA protein]] (PMID 15845746)
- the compound inhibits the reaction [Estradiol results in increased expression of PCNA protein] (PMID 15845746)
- the compound inhibits the reaction [perfluorooctanoic acid results in decreased expression of PCNA protein] (PMID 22414604)
- the compound promotes the reaction [Estradiol inhibits the reaction [perfluorooctanoic acid results in decreased expression of PCNA protein]] (PMID 22414604)
- [Estradiol co-treated with the compound co-treated with Cuprizone] results in increased expression of PDGFRA mRNA (PMID 19031445)
- [Estradiol co-treated with the compound] results in decreased expression of PENK mRNA (PMID 19693291)
- [the compound co-treated with Estradiol] results in increased expression of PER2 mRNA (PMID 20096720)
- bisphenol A inhibits the reaction [the compound results in increased expression of PGR mRNA] (PMID 31566189)
- [Estradiol co-treated with the compound] affects the expression of PGR protein (PMID 25210133)
- [lipopolysaccharide, E coli O55-B5 co-treated with the compound] results in decreased expression of PGR protein alternative form (PMID 23409146)
- Mifepristone inhibits the reaction [the compound results in increased expression of PGR mRNA] (PMID 27264040, 31566189)
- Mifepristone inhibits the reaction [the compound results in increased expression of PGR protein] (PMID 31566189)
- octylphenol inhibits the reaction [the compound results in increased expression of PGR mRNA] (PMID 31566189)
- PGR protein affects the reaction [the compound results in decreased expression of WIF1 mRNA] (PMID 17556502)
- [the compound results in increased activity of PGR protein] which results in decreased expression of RBP4 mRNA (PMID 15845616)
- [the compound results in increased activity of PGR protein] which results in increased expression of RBP1 mRNA (PMID 15845616)
- [Estradiol co-treated with the compound] results in increased expression of PHLDA1 mRNA (PMID 18556351)
- [Estradiol co-treated with the compound] results in increased expression of PKD1 mRNA (PMID 19693291)
- [Estradiol co-treated with the compound] results in decreased expression of PLD1 mRNA (PMID 19693291)
- [the compound co-treated with Estradiol] inhibits the reaction [Cuprizone results in decreased expression of PLP1 mRNA] (PMID 19031445)
- [Estradiol co-treated with the compound] results in increased expression of PNLIPRP1 mRNA (PMID 19693291)
- [benzylphosphonic acid results in decreased activity of POMC protein] which results in decreased chemical synthesis of the compound (PMID 12530643)
- [oxophenylarsine results in decreased activity of POMC protein] which results in decreased chemical synthesis of the compound (PMID 12530643)
- POMC protein results in increased abundance of the compound (PMID 19489000)
- PRKCA protein promotes the reaction [[Tetradecanoylphorbol Acetate results in increased expression of and results in increased phosphorylation of STAR protein] which results in increased abundance of the compound] (PMID 21047949)
- PRKCD protein promotes the reaction [[Tetradecanoylphorbol Acetate results in increased expression of and results in increased phosphorylation of STAR protein] which results in increased abundance of the compound] (PMID 21047949)
- PRKCE protein promotes the reaction [[Tetradecanoylphorbol Acetate results in increased expression of and results in increased phosphorylation of STAR protein] which results in increased abundance of the compound] (PMID 21047949)

Compound: Progesterone (MeSH D011374)
